2,3-bisphosphoglycerate 3-phosphatase
Rhea reaction RHEA:27381

Enzyme classification: EC 3.1.3.80, 2,3-bisphosphoglycerate 3-phosphatase
Equation: (2R)-2,3-bisphosphoglycerate + H2O = (2R)-2-phosphoglycerate + phosphate
Left side:
- (2R)-2,3-bisphosphoglycerate [2,3-bisphosphonato-D-glycerate(5−)]: CHEBI:58248; formula C3H3O10P2, charge -5; SMILES O=C([O-])[C@@H](COP(=O)([O-])[O-])OP(=O)([O-])[O-]
- H2O [water]: CHEBI:15377; formula H2O, charge 0; SMILES O
Right side:
- (2R)-2-phosphoglycerate [2-phosphonato-D-glycerate(3−)]: CHEBI:58289; formula C3H4O7P, charge -3; SMILES O=C([O-])[C@@H](CO)OP(=O)([O-])[O-]
- phosphate [hydrogenphosphate]: CHEBI:43474; formula HO4P, charge -2; SMILES O=P([O-])([O-])O
Reaction SMILES (left to right): O=C([O-])[C@@H](COP(=O)([O-])[O-])OP(=O)([O-])[O-].[H]O[H]>>O=C([O-])[C@@H](CO)OP(=O)([O-])[O-].O=P([O-])([O-])O
Status: approved, chemically balanced.
Gene Ontology function: GO:0034417 bisphosphoglycerate 3-phosphatase activity
Cross-references: MetaCyc RXN-11102; KEGG R09532

Enzymes curated in Swiss-Prot (7 proteins, 7 organisms):
- Dictyostelium discoideum (Social amoeba): mipp1, Multiple inositol polyphosphate phosphatase 1 (Q54ND5; physiological direction left-to-right; experimental; PMID:18413611)
- Homo sapiens (Human): MINPP1, Multiple inositol polyphosphate phosphatase 1 (Q9UNW1; physiological direction left-to-right; experimental; PMID:18413611)
- Drosophila melanogaster (Fruit fly): Mipp1, Multiple inositol polyphosphate phosphatase 1 (Q9VV72; physiological direction left-to-right; by similarity)
- Gallus gallus (Chicken): MINPP1, Multiple inositol polyphosphate phosphatase 1 (F1NPQ2; physiological direction left-to-right; by similarity)
- Mus musculus (Mouse): Minpp1, Multiple inositol polyphosphate phosphatase 1 (Q9Z2L6; physiological direction left-to-right; by similarity)
- Pongo abelii (Sumatran orangutan) (Pongo pygmaeus abelii): MINPP1, Multiple inositol polyphosphate phosphatase 1 (Q5R890; physiological direction left-to-right; by similarity)
- Rattus norvegicus (Rat): Minpp1, Multiple inositol polyphosphate phosphatase 1 (O35217; physiological direction left-to-right; by similarity)

Literature: PMID:9359836, PMID:18413611, PMID:10087200
